MNXR166524: reaction in the MetaNetX namespace

Reaction: octanoyl-[ACP] (MNXM1091247) + diphosphate (MNXM11) + AMP (MNXM728294) = holo-[ACP] (MNXM1091285) + ATP (MNXM3) + octanoate (MNXM750)
Not balanced or not checked.
Compounds:
- octanoyl-[ACP] (MNXM1091247; rheaG:9636)
- diphosphate (MNXM11; chebi:33019), HO7P2, charge -3, SMILES [H]OP(=O)([O-])OP(=O)([O-])[O-]
- AMP (MNXM728294; chebi:456215), C10H12N5O7P, charge -2, SMILES NC1=NC=NC2=C1N=CN2[C@@H]1O[C@H](COP(=O)([O-])[O-])[C@@H](O)[C@H]1O
- holo-[ACP] (MNXM1091285; rheaG:9685)
- ATP (MNXM3; chebi:30616), C10H12N5O13P3, charge -4, SMILES NC1=NC=NC2=C1N=CN2[C@@H]1O[C@H](COP(=O)([O-])OP(=O)([O-])OP(=O)([O-])[O-])[C@@H](O)[C@H]1O
- octanoate (MNXM750; chebi:25646), C8H15O2, charge -1, SMILES CCCCCCCC(=O)[O-]

The same reaction in each source database:
- Rhea 28022: octanoate + holo-[ACP] + ATP = octanoyl-[ACP] + AMP + diphosphate
